1,3-beta-D-Galactosyl-N-acetyl-D-glucosaminyl-R (cpd02838) in ModelSEED biochemistry

formula C14H24NO11R, charge 0, mass 383.0; SMILES *O[C@@H]1O[C@H](CO)[C@@H](O)[C@H](O[C@@H]2O[C@H](CO)[C@H](O)[C@H](O)[C@H]2O)[C@H]1NC(C)=O

Synonyms: a beta-D-galactosyl-(1->3)-N-acetyl-beta-D-glucosaminyl derivative; a type 1 histo-blood group antigen precursor disaccharide; beta-D-Gal-(1->3)-beta-D-GlcNAc-OR; beta-D-galactosyl-(1,3)-N-acetyl-beta-D-glucosamine-R; beta-D-galactosyl-(1->3)-N-acetyl-beta-D-glucosaminyl-R; beta-Gal-13-beta-GlcNac-R; betaGal-(1->3)-betaGlcNac-R

KEGG C04656; MetaCyc 13-BETA-D-GALACTOSYL-N-ACETYL-D-GLUCO, Gal-13-GlcN-R, beta-Gal-13-beta-GlcNac-R; ChEBI 133506

Formed in:
- N-Acetyl-beta-D-glucosaminyl-glycopeptide + UDP-D-galactopyranose <=> UDP + H+ + 1,3-beta-D-Galactosyl-N-acetyl-D-glucosaminyl-R (rxn40857, EC 2.4.1.86)
- H2O + a Galili antigen <=> Galactose + 1,3-beta-D-Galactosyl-N-acetyl-D-glucosaminyl-R (rxn59403)
Consumed in:
- GDP-L-fucose + 1,3-beta-D-Galactosyl-N-acetyl-D-glucosaminyl-R <=> GDP + H+ + 1,3-beta-D-Galactosyl-(alpha-1,4-L-fucosyl)-N-acetyl-D-glucosaminyl- R (rxn03132, EC 2.4.1.65)
- 1,3-beta-D-Galactosyl-N-acetyl-D-glucosaminyl-R + GUANOSINE_DIPHOSPHATE_FUCOSE <=> GDP + H+ + 1,3-beta-D-Galactosyl-(alpha-1,4-L-fucosyl)-N-acetyl-D-glucosaminyl- R (rxn17610, EC 2.4.1.65)
- 1,3-beta-D-Galactosyl-N-acetyl-D-glucosaminyl-R + GDP-beta-L-fucose <=> GDP + H+ + 1,3-beta-D-Galactosyl-(alpha-1,4-L-fucosyl)-N-acetyl-D-glucosaminyl- R (rxn42479, EC 2.4.1.65)
- CMP-N-acetylneuraminate + 1,3-beta-D-Galactosyl-N-acetyl-D-glucosaminyl-R <=> CMP + H+ + aNeuAc-23-bGal-13-bGlcNAC-R (rxn43455)
- 1,3-beta-D-Galactosyl-N-acetyl-D-glucosaminyl-R + GDP-beta-L-fucose <=> GDP + H+ + Type-1-H-Antigen (rxn45275)